MORF4L1: pathway-derived functional interactions
Reactome functional interaction network. Organism: Homo sapiens.

MORF4L1 acts on [catalysis] H4C1.
MORF4L1 is functionally linked, without direction, to [same complex] ACTB, ACTL6A, BRD8, DMAP1, EP400, EPC1, ING3, KAT5, MEAF6, MORF4L2, MRGBP, RUVBL1, RUVBL2, TRRAP, VPS72, YEATS4.